Lipid A
organism not stated, Comparative Toxicogenomics Database, MeSH D008050

Interactions in context:
- Lipid A binds to and results in increased activity of TLR4 protein (PMID 16299289)
